A biochemical reaction

## Equation
dTDP-6-deoxy-D-allose + NAD+ <=> dTDP-4-oxo-6-deoxy-D-allose + NADH + H+

## Compounds
- NAD+ (C00003, C21H28N7O14P2)
- NADH (C00004, C21H29N7O14P2)
- H+ (C00080, H)
- dTDP-6-deoxy-D-allose (C11912, C16H26N2O15P2)
- dTDP-4-oxo-6-deoxy-D-allose (C11926, C16H24N2O15P2)

## Substrate-product pairs
- NAD+ / NADH (RC00001)
- dTDP-6-deoxy-D-allose / dTDP-4-oxo-6-deoxy-D-allose (RC00182)

## Pathways
- Polyketide sugar unit biosynthesis (map00523)
- Metabolic pathways (map01100)
- Biosynthesis of secondary metabolites (map01110)
- Biosynthesis of nucleotide sugars (map01250)

## Modules
- dTDP-6-deoxy-D-allose biosynthesis (M00794)

Name of this reaction: dTDP-6-deoxy-alpha-D-allose:NAD+ oxidoreductase
KEGG reaction R06438

## Enzymes
- dTDP-4-dehydro-6-deoxy-alpha-D-gulose 4-ketoreductase (EC 1.1.1.364)

## Orthologs
- dTDP-4-dehydro-6-deoxy-alpha-D-gulose 4-ketoreductase (tylD, gerKI, K13313)

## Cross-references
- RHEA: 36682
